Organism: Stutzerimonas stutzeri (strain A1501) (Pseudomonas stutzeri)

Sub-pathway: D-ribose 5-phosphate from D-ribulose 5-phosphate (non-oxidative stage)
Step 1 of 1: Ribose-5-phosphate isomerase A, gene rpiA (PST_0404), UniProt A4VGK9, EC 5.3.1.6
  aldehydo-D-ribose 5-phosphate = D-ribulose 5-phosphate [RHEA:14657]
  Evidence for the pathway: by sequence model

Sub-pathway: D-glyceraldehyde 3-phosphate and beta-D-fructose 6-phosphate from D-ribose 5-phosphate and D-xylulose 5-phosphate (non-oxidative stage)
Step 2 of 3: Transaldolase, gene tal (PST_1660), UniProt A4VK43, EC 2.2.1.2
  D-sedoheptulose 7-phosphate + D-glyceraldehyde 3-phosphate = D-erythrose 4-phosphate + beta-D-fructose 6-phosphate [RHEA:17053]
  Location: Cytoplasm
  Function: Transaldolase involved in the non-oxidative phase in the pentose phosphate pathway. Catalyzes the reversible conversion of sedoheptulose-7-phosphate and D-glyceraldehyde 3-phosphate into erythrose-4-phosphate and beta-D-fructose 6-phosphate. Transaldolase is important for the balance of metabolites in the pentose-phosphate pathway.
  Evidence for the pathway: by sequence model

Pathway: pentose phosphate pathway (carbohydrate degradation) in Stutzerimonas stutzeri (strain A1501) (Pseudomonas stutzeri).
